A lipid-related gene of Escherichia coli K-12 (LIPID MAPS Proteome Database).

Summary: The enzyme is a multimer of unknown subunits. [More information is available at EcoCyc: EG10781].
Catalytic Activity: CDP-diacylglycerol + L-serine = CMP + (3-sn- phosphatidyl)-L-serine.
Similarity: Belongs to the CDP-alcohol phosphatidyltransferase class-II family. {ECO:0000305}.
Similarity: Contains 2 PLD phosphodiesterase domains. {ECO:0000255 PROSITE-ProRule:PRU00153}.
Subcellular Location: Cytoplasm. Cell inner membrane; Peripheral membrane protein; Cytoplasmic side.
Subunit: Multimeric. Interacts with ACP, YbgC and PlsB, forming altogether a complex at the inner membrane. {ECO:0000269 PubMed:16294310}.
KEGG pathways: Glycerophospholipid metabolism; Glycine, serine and threonine metabolism; Metabolic pathways; Phosphatidylethanolamine (PE) biosynthesis, PA => PS => PE
BioCyc pathways: phosphatidylethanolamine biosynthesis I; phospholipid biosynthesis I
GO function: CDP-diacylglycerol-serine O-phosphatidyltransferase activity (IDA)
GO process: phospholipid biosynthetic process (IEA)
GO component: cytoplasm (IEA); plasma membrane (IEA)
Domains: Phospholipase D, phosphatidylserine synthase type; Phospholipase D/Transphosphatidylase

This is pssA, phosphatidylserine synthase; CDP-diacylglycerol-serine O-phosphatidyltransferase (Escherichia coli K-12).